Dync2li1 (MGI:MGI:1913996)
Organism: Mus musculus
Type: Gene Ontology causal activity model

Annotated activities:
- Dync2li1 acts causally upstream of or within determination of left/right symmetry [mutant phenotype: PMID 15371312]
- Dync2li1 acts causally upstream of or within cilium assembly (occurs in node) [mutant phenotype: PMID 15371312]